MNXR133324: peroxidase

Reaction: 2-Chloro-6-(2,4-dichlorophenoxy)-1,4-benzoquinone + chloride = 2 2,4-dichlorophenol + H2O2
Not balanced or not checked.
Compounds:
- 2-Chloro-6-(2,4-dichlorophenoxy)-1,4-benzoquinone (MNXM165879; sabiorkM:21357)
- chloride (MNXM735978; chebi:17996), Cl, charge -1, SMILES [Cl-]
- 2,4-dichlorophenol (MNXM2600; chebi:16738), C6H4Cl2O, charge 0, SMILES OC1=C(Cl)C=C(Cl)C=C1
- H2O2 (MNXM732620; chebi:16240), H2O2, charge 0, SMILES [H]OO[H]
EC numbers: 1.11.1.7 (peroxidase)

The same reaction in each source database:
- SABIO-RK 7253: H2O2 + 2 2,4-Dichlorophenol = HCl + 2-Chloro-6-(2,4-dichlorophenoxy)-1,4-benzoquinone
